Sodium channel subunit beta-4 (gene SCN4B, UniProt Q08E08, BMDBP02262)

Organism: Bos taurus
Type: enzyme
Specific function: Modulates channel gating kinetics. Causes negative shifts in the voltage dependence of activation of certain alpha sodium channels, but does not affect the voltage dependence of inactivation. Modulates the susceptibility of the sodium channel to inhibition by toxic peptides from spider, scorpion, wasp and sea anemone venom (By similarity).

Associated metabolites:
Sodium